Organism: Mus musculus

Receptors in cell-cell communication lists:
1. Alk (ALK tyrosine kinase receptor): listed by Baccin 2020, Cain 2020, CellChatDB v2, CellTalkDB, ConnectomeDB2025, Ding 2016, LIANA mouse consensus, NicheNet v1, OmniPath ligrecextra, Skelly 2018, Yuzwa 2016; [this ligand] signalling; secreted signaling; inferred from the human pair; predicted; stimulation; GrowthFactor; secreted ligand; curators' verdict: not expressed; PMID 28356350, 25620911, 19633684, 17681947, 19833155, 11278720, 1848244, 16713569, 23331499
2. Ptprz1 (Receptor-type tyrosine-protein phosphatase zeta): listed by Baccin 2020, Cain 2020, CellChatDB v2, CellTalkDB, ConnectomeDB2025, Ding 2016, LIANA mouse consensus, NicheNet v1, OmniPath ligrecextra, Skelly 2018, Yuzwa 2016; [this ligand] signalling; secreted signaling; inferred from the human pair; stimulation; GrowthFactor; secreted ligand; curators' verdict: correct; PMID 28356350, 25620911, 31416834, 10212223, 10706604, 16814777, 25644401, 28569747, 16713569
3. Ptprb (Receptor-type tyrosine-protein phosphatase beta): listed by Baccin 2020, Cain 2020, CellTalkDB, ConnectomeDB2025, Ding 2016, LIANA mouse consensus, NicheNet v1, OmniPath ligrecextra, Skelly 2018; inferred from the human pair; GrowthFactor; secreted ligand; curators' verdict: incorrect; PMID 22839765, 9660874, 16713569, 26198319
4. Sdc1 (Syndecan-1): listed by Baccin 2020, Cain 2020, CellChatDB v2, CellTalkDB, ConnectomeDB2025, LIANA mouse consensus, NicheNet v1, OmniPath ligrecextra, Skelly 2018; [this ligand] signalling; secreted signaling; inferred from the human pair; predicted; GrowthFactor; secreted ligand; curators' verdict: correct; PMID 28356350, 25620911, 15226297, 16713569, 7592855, 8175719
5. Ptprs (Receptor-type tyrosine-protein phosphatase S): listed by Baccin 2020, Cain 2020, Ding 2016, LIANA mouse consensus, NicheNet v1, OmniPath ligrecextra, Skelly 2018, Yuzwa 2016; predicted; GrowthFactor; secreted ligand; curators' verdict: incorrect; PMID 16713569, 16169070
6. Sdc3 (Syndecan-3): listed by Baccin 2020, Cain 2020, CellChatDB v2, ConnectomeDB2025, LIANA mouse consensus, NicheNet v1, OmniPath ligrecextra, Skelly 2018; [this ligand] signalling; secreted signaling; inferred from the human pair; predicted; stimulation; GrowthFactor; secreted ligand; curators' verdict: correct; PMID 28356350, 25620911, 8175719, 16713569, 11461706
7. Plxnb2 (Plexin-B2): listed by Baccin 2020, Cain 2020, LIANA mouse consensus, NicheNet v1, OmniPath ligrecextra, Skelly 2018, Yuzwa 2016; predicted; GrowthFactor; secreted ligand; curators' verdict: incorrect; PMID 16713569, 16169070
8. Cdh10 (Cadherin-10): listed by Baccin 2020, Cain 2020, LIANA mouse consensus, NicheNet v1, OmniPath ligrecextra, Skelly 2018; predicted; GrowthFactor; secreted ligand; curators' verdict: not expressed; PMID 16713569, 16169070
9. Sdc2 (Syndecan-2): listed by CellChatDB v2, CellTalkDB, ConnectomeDB2025, LIANA mouse consensus; [this ligand] signalling; secreted signaling; inferred from the human pair; PMID 28356350, 25620911, 18599487, 39285301
10. Sdc4 (Syndecan-4): listed by CellChatDB v2, CellTalkDB, ConnectomeDB2025, LIANA mouse consensus; [this ligand] signalling; secreted signaling; inferred from the human pair; PMID 28356350, 25620911, 15226297
11. Itgav+Itgb3: listed by CellChatDB v2, LIANA mouse consensus; [this ligand] signalling; secreted signaling; PMID 28356350, 25620911
12. Ncl: listed by CellChatDB v2, LIANA mouse consensus; [this ligand] signalling; secreted signaling; PMID 28356350, 25620911
13. Nrp1 (Neuropilin-1): listed by CellTalkDB, ConnectomeDB2025; inferred from the human pair; PMID 26408254
14. Atp5f1c (ATP synthase F(1) complex subunit gamma, mitochondrial): listed by Ding 2016
15. Itgam (Integrin alpha-M): listed by ConnectomeDB2025; inferred from the human pair; PMID 28939773
16. Itgav (Integrin alpha-V): listed by ConnectomeDB2025; inferred from the human pair; PMID 19141530
17. Itgb2 (Integrin beta-2): listed by ConnectomeDB2025; inferred from the human pair; PMID 28939773
18. Itgb3 (Integrin beta-3): listed by ConnectomeDB2025; inferred from the human pair; PMID 19141530
19. Kdr (Vascular endothelial growth factor receptor 2): listed by ConnectomeDB2025; inferred from the human pair; PMID 32681389
20. Mfrp (Membrane frizzled-related protein): listed by ConnectomeDB2025; inferred from the human pair; PMID 36178190
21. Rack1 (Small ribosomal subunit protein RACK1): listed by NicheNet v1; predicted
22. Rnf167 (E3 ubiquitin-protein ligase RNF167): listed by ConnectomeDB2025; inferred from the human pair; PMID 36178190
23. Ror1 (Inactive tyrosine-protein kinase transmembrane receptor ROR1): listed by ConnectomeDB2025; inferred from the human pair; PMID 36178190
24. Ryr1 (Ryanodine receptor 1): listed by NicheNet v1; predicted
25. Slc25a36 (Solute carrier family 25 member 36): listed by Ding 2016

Ligand: Ptn
Protein name: Pleiotrophin